Organism: Escherichia coli O7:K1 (strain IAI39 / ExPEC)

Sub-pathway: D-glyceraldehyde 3-phosphate and glycerone phosphate from D-tagatose 6-phosphate
Step 2 of 2: D-tagatose-1,6-bisphosphate aldolase subunit GatY, gene gatY (ECIAI39_0921), UniProt B7NPN7, EC 4.1.2.40
  D-tagatofuranose 1,6-bisphosphate = D-glyceraldehyde 3-phosphate + dihydroxyacetone phosphate [RHEA:22948]
  Cofactors: Zn(2+)
  Function: Catalytic subunit of the tagatose-1,6-bisphosphate aldolase GatYZ, which catalyzes the reversible aldol condensation of dihydroxyacetone phosphate (DHAP or glycerone-phosphate) with glyceraldehyde 3-phosphate (G3P) to produce tagatose 1,6-bisphosphate (TBP). Requires GatZ subunit for full activity and stability. Is involved in the catabolism of galactitol.
  Evidence for the pathway: by sequence model
Step 2 of 2: D-tagatose-1,6-bisphosphate aldolase subunit GatZ, gene gatZ (ECIAI39_0922), UniProt B7NPN8
  Function: Component of the tagatose-1,6-bisphosphate aldolase GatYZ that is required for full activity and stability of the Y subunit. Could have a chaperone-like function for the proper and stable folding of GatY. When expressed alone, GatZ does not show any aldolase activity. Is involved in the catabolism of galactitol.
  Evidence for the pathway: by sequence model
Step 2 of 2: D-tagatose-1,6-bisphosphate aldolase subunit KbaY, gene kbaY (ECIAI39_3638), UniProt B7NKL0, EC 4.1.2.40
  D-tagatofuranose 1,6-bisphosphate = D-glyceraldehyde 3-phosphate + dihydroxyacetone phosphate [RHEA:22948]
  Cofactors: Zn(2+)
  Function: Catalytic subunit of the tagatose-1,6-bisphosphate aldolase KbaYZ, which catalyzes the reversible aldol condensation of dihydroxyacetone phosphate (DHAP or glycerone-phosphate) with glyceraldehyde 3-phosphate (G3P) to produce tagatose 1,6-bisphosphate (TBP). Requires KbaZ subunit for full activity and stability.
  Evidence for the pathway: by sequence model
Step 2 of 2: D-tagatose-1,6-bisphosphate aldolase subunit KbaZ, gene kbaZ (ECIAI39_3631), UniProt B7NKK3
  Function: Component of the tagatose-1,6-bisphosphate aldolase KbaYZ that is required for full activity and stability of the Y subunit. Could have a chaperone-like function for the proper and stable folding of KbaY. When expressed alone, KbaZ does not show any aldolase activity.
  Evidence for the pathway: by sequence model

Pathway: D-tagatose 6-phosphate degradation (carbohydrate metabolism) in Escherichia coli O7:K1 (strain IAI39 / ExPEC).
